RHEA:40271: tetradecanedioyl-CoA + O2 = (2E)-tetradecenedioyl-CoA + H2O2

Left side:
- tetradecanedioyl-CoA [tetradecanedioyl-CoA(5−)]: CHEBI:77084; formula C35H55N7O19P3S, charge -5; SMILES CC(C)(COP(=O)([O-])OP(=O)([O-])OC[C@H]1O[C@@H](n2cnc3c(N)ncnc32)[C@H](O)[C@@H]1OP(=O)([O-])[O-])[C@@H](O)C(=O)NCCC(=O)NCCSC(=O)CCCCCCCCCCCCC(=O)[O-]
- O2 [dioxygen]: CHEBI:15379; formula O2, charge 0; SMILES O=O
Right side:
- (2E)-tetradecenedioyl-CoA [(2E)-tetradecenedioyl-CoA(5−)]: CHEBI:77039; formula C35H53N7O19P3S, charge -5; SMILES CC(C)(COP(=O)([O-])OP(=O)([O-])OC[C@H]1O[C@@H](n2cnc3c(N)ncnc32)[C@H](O)[C@@H]1OP(=O)([O-])[O-])[C@@H](O)C(=O)NCCC(=O)NCCSC(=O)/C=C/CCCCCCCCCCC(=O)[O-]
- H2O2 [hydrogen peroxide]: CHEBI:16240; formula H2O2, charge 0; SMILES OO
Reaction SMILES (left to right): CC(C)(COP(=O)([O-])OP(=O)([O-])OC[C@H]1O[C@@H](N2C=NC3=C2N=CN=C3N)[C@H](O)[C@@H]1OP(=O)([O-])[O-])[C@@H](O)C(=O)NCCC(=O)NCCSC(=O)CCCCCCCCCCCCC(=O)[O-].O=O>>CC(C)(COP(=O)([O-])OP(=O)([O-])OC[C@H]1O[C@@H](N2C=NC3=C2N=CN=C3N)[C@H](O)[C@@H]1OP(=O)([O-])[O-])[C@@H](O)C(=O)NCCC(=O)NCCSC(=O)/C=C/CCCCCCCCCCC(=O)[O-].[H]OO[H]
Status: approved, chemically balanced.
Gene Ontology function: GO:0003997 acyl-CoA oxidase activity
Specific form of: a 2,3-saturated acyl-CoA + O2 = a (2E)-enoyl-CoA + H2O2 (RHEA:38959)

Literature: PMID:2705528
